A compound

## Properties
Formula: C48H82O18
Exact mass: 946.5501
Mol weight: 947.15

## Reactions
UDP-glucose + this compound <=> UDP + Ginsenoside Rb1 (R10607, EC 2.4.1.314)
UDP-glucose + Ginsenoside F2 <=> UDP + this compound (R12386, EC 2.4.1.365)

## Pathways
Biosynthesis of various plant secondary metabolites (map00999)
Biosynthesis of secondary metabolites (map01110)

## Classification
Lipids > PR  Prenol lipids > PR01 Isoprenoids > PR0106 C30 isoprenoids (triterpenes) > PR010608 Dammarane triterpenoids
Dietary phytochemicals [br08012.html] > Other phytochemicals

This compound is Ginsenoside Rd.
KEGG compound C20725

## Cross-references
CAS: 52705-93-8
PubChem: 254741194
LIPIDMAPS: LMPR0106080014
